A lipid-related gene of Homo sapiens (LIPID MAPS Proteome Database).

EC Number: 2.4.1.-
Summary: This gene is a member of the beta-1,3-galactosyltransferase (beta3GalT) gene family. This family encodes type II membrane-bound glycoproteins with diverse enzymatic functions using different donor substrates (UDP-galactose and UDP-N-acetylglucosamine) and different acceptor sugars (N-acetylglucosamine, galactose, N-acetylgalactosamine). The beta3GalT genes are distantly related to the Drosophila Brainiac gene and have the protein coding sequence contained in a single exon. The beta3GalT proteins also contain conserved sequences not found in the beta4GalT or alpha3GalT proteins. The carbohydrate chains synthesized by these enzymes are designated as type 1, whereas beta4GalT enzymes synthesize type 2 carbohydrate chains. The ratio of type 1:type 2 chains changes during embryogenesis. By sequence similarity, the beta3GalT genes fall into at least two groups: beta3GalT4 and 4 other beta3GalT genes (beta3GalT1-3, beta3GalT5). This gene encodes a protein that functions in N-linked glycoprotein glycosylation and shows strict donor substrate specificity for UDP-galactose. [provided by RefSeq, Jul 2008]
Cofactor: Name=Mn(2+); Xref=ChEBI
Function: Beta-1,3-galactosyltransferase that transfers galactose from UDP-galactose to substrates with a terminal beta-N- acetylglucosamine (beta-GlcNAc) residue. Can also utilize substrates with a terminal galactose residue, albeit with lower efficiency. Involved in the biosynthesis of the carbohydrate moieties of glycolipids and glycoproteins. Inactive towards substrates with terminal alpha-N-acetylglucosamine (alpha-GlcNAc) or alpha-N-acetylgalactosamine (alpha-GalNAc) residues.
Pathway: Protein modification; protein glycosylation.
Similarity: Belongs to the glycosyltransferase 31 family.
Subcellular Location: Golgi apparatus membrane ; Single-pass type II membrane protein .
Tissue Specificity: Detected in heart and brain.
KEGG pathways: Glycosphingolipid biosynthesis - lacto and neolacto series; Glycosphingolipid biosynthesis, lacto-series, LacCer => Lc4Cer; Metabolic pathways
GO function: UDP-galactose:beta-N-acetylglucosamine beta-1,3-galactosyltransferase activity (TAS)
GO process: oligosaccharide biosynthetic process (IEA); protein glycosylation (TAS)
GO component: Golgi apparatus (IEA); integral component of membrane (IEA)
Domains: Glycosyl transferase, family 31

Name of this entry: B3GALT2, UDP-Gal:betaGlcNAc beta 1,3-galactosyltransferase, polypeptide 2 (Homo sapiens).